Pathway figure: Regulation of TFs activity by degradation modulated by H2O2
Paper: Hydrogen peroxide sensing, signaling and regulation of transcription factors. H. Susana Marinho, et al. Redox Biol. 2014;2:535-562. PMC3953959, F6
Candidate Homo sapiens genes, from OCR of the figure and alias matching: TF, ATM, TP53, KEAP1, MDM2

Caption: Regulation of TFs activity by degradation modulated by H2O2. TF degradation via poliubiquitin(Ub)-proteasome pathway is an important regulatory mechanism in different signaling pathways (A). Proteasome, a multicatalytic protease oligomeric complex, degrades proteins that have been poly-ubiquitinated. Ubiquitin (Ub)-protein ligase (E3) enzymes transfer the activated Ub from an Ub-conjugating protein E2, first to a lysine residue of the substrate protein and the next Ub to lysine residues present in the last added ubiquitin, originating an Ub chain. NRF2 ubiquitination and degradation involves KEAP1 as the substrate adaptor subunit in the E3 holoenzyme (B). In the presence of H2O2 critical cysteine residues in KEAP1 are oxidized, changing KEAP1 conformation. This conformational change affects the interaction between NRF2 and KEAP1 inhibiting NRF2 ubiquitination and degradation. In normal cells TP53 is maintained at low levels by interaction with the negative regulator MDM2 a p53 highly specific ubiquitin ligase. H2O2 mainly regulates MDM2 activity by activating the ATM and c-ABL kinases involved in MDM2 phosphorylation. MDM2 phosphorylation inhibits its ubiquitination activity and stabilizes TP53 (C). The MDM2 ubiquitin ligase substrate preference for TP53 is enhanced by MDMX. Phosphorylation of MDMX in different residues by c-ABL, AKT and CHK2 kinases inhibit TP53 degradation, while those catalyzed by the CK1α kinase stimulates TP53 degradation. All the referred kinases activities are regulated by H2O2. The association between the TF and the ubiquitination machinery can also be modulated by PTMs of the transcription factor (D). HIF-1α is tagged with ubiquitin for degradation after being hydroxylated by PHD in the presence of O2 (D). H2O2 inhibits PHD that leads to HIF-1α stabilization. Factors colored blue are inhibitors of TF-dependent gene expression; factors colored red are activators of TF-dependent gene expression. Dashed lines indicate activation/inhibition.
